References for The Integral Membrane Protein (8 -10 TMSs) YeiB or DUF418 (YeiB) Family (TC 9.B.169)

Durand, S., M. Feldhammer, E. Bonneil, P. Thibault, and A.V. Pshezhetsky. (2010). Analysis of the biogenesis of heparan sulfate acetyl-CoA:α-glucosaminide N-acetyltransferase provides insights into the mechanism underlying its complete deficiency in mucopolysaccharidosis IIIC. J. Biol. Chem. 285: 31233-31242.
El Yacoubi, B., S. Bonnett, J.N. Anderson, M.A. Swairjo, D. Iwata-Reuyl, and V. de Crécy-Lagard. (2006). Discovery of a new prokaryotic type I GTP cyclohydrolase family. J. Biol. Chem. 281: 37586-37593.
Fan, X., H. Zhang, S. Zhang, R.D. Bagshaw, M.B. Tropak, J.W. Callahan, and D.J. Mahuran. (2006). Identification of the gene encoding the enzyme deficient in mucopolysaccharidosis IIIC (Sanfilippo disease type C). Am J Hum Genet 79: 738-744.
Hirooka, K. and Y. Fujita. (2011). Identification of aromatic residues critical to the DNA binding and ligand response of the Bacillus subtilis QdoR (YxaF) repressor antagonized by flavonoids. Biosci. Biotechnol. Biochem. 75: 1325-1334.